Cytidine monophosphate-N-acetylneuraminic acid hydroxylase (gene CMAH, UniProt Q8MJD0, HMDBP14328); also called CMP-N-acetylneuraminic acid hydroxylase, CMP-N-acetylneuraminate monooxygenase, CMP-Neu5Ac hydroxylase, CMP-NeuAc hydroxylase

Organism: Pan paniscus
EC: 1.14.18.2
Specific function: Sialic acids are components of carbohydrate chains of glycoconjugates and are involved in cell-cell recognition and cell-pathogen interactions. Catalyzes the conversion of CMP-N-acetylneuraminic acid (CMP-Neu5Ac) into its hydroxylated derivative CMP-N-glycolylneuraminic acid (CMP-Neu5Gc), a sialic acid abundantly expressed at the surface of many cells.
Domains: Rieske (PF00355)

Pathways
N-acetylneuraminate metabolism

Gene Ontology
Biological process: N-acetylneuraminate metabolic process
Cellular component: cytoplasm
Molecular function: CMP-N-acetylneuraminate monooxygenase activity; metal ion binding; 2 iron, 2 sulfur cluster binding

References
PMID 12192086